2-Chloroadenosine
Mus musculus, Comparative Toxicogenomics Database, MeSH D015762

Interactions in context:
- ADORA3 protein results in increased susceptibility to 2-Chloroadenosine (PMID 18838560)

Effects on cell and tissue processes:
- 2-Chloroadenosine promotes the reaction [INS protein results in increased establishment of protein localization to plasma membrane], in 3T3-L1 Cells (PMID 30591588)
- 2-Chloroadenosine promotes the reaction [[INS protein results in increased establishment of protein localization to plasma membrane] which affects the localization of SLC2A4 protein], in 3T3-L1 Cells (PMID 30591588)
- 2-Chloroadenosine results in increased glycogen catabolic process, in Cerebral Cortex (PMID 3018195)
- 2-Chloroadenosine inhibits the reaction [Norepinephrine results in increased lipid catabolic process], in Adipocytes (PMID 17428236)
- ADORA1 protein affects the reaction [2-Chloroadenosine inhibits the reaction [Norepinephrine results in increased lipid catabolic process]], in Adipocytes (PMID 17428236)
